Pathway figure: Transcription factors modulated by the ERK signaling pathway are possible downstream targets of different classes of BRAF mutations
Paper: Emerging BRAF Mutations in Cancer Progression and Their Possible Effects on Transcriptional Networks. Magdalena Śmiech, et al. Genes (Basel). 2020 Nov;11(11):1342. PMC7697059, F3
Text mining of the figure suggests these Homo sapiens genes: HRAS, KRAS, NRAS, BRAF, ARAF, RAF1, MAP2K1, MAP2K2, MAPK3, MAPK1

Caption: Transcription factors modulated by the ERK signaling pathway are possible downstream targets of different classes of BRAF mutations. Phosphorylated transcription factors exert their transcriptional activity in the nucleus and stimulate the cancer-inducing target gene expressions.
